Pathway: chorismate biosynthesis
Organism: Campylobacter jejuni subsp. doylei (strain ATCC BAA-1458 / RM4099 / 269.97)

Class: Metabolic intermediate biosynthesis

Sub-pathway: chorismate from D-erythrose 4-phosphate and phosphoenolpyruvate
Step 2 of 7: 3-dehydroquinate synthase, gene aroB (JJD26997_0781), UniProt A7H333, EC 4.2.3.4
  7-phospho-2-dehydro-3-deoxy-D-arabino-heptonate = 3-dehydroquinate + phosphate [RHEA:21968]
  Cofactors: Co(2+), Zn(2+), NAD(+)
  Location: Cytoplasm
  Evidence for the pathway: by sequence model
Step 3 of 7: 3-dehydroquinate dehydratase, gene aroQ (JJD26997_0076), UniProt A7H1F1, EC 4.2.1.10
  3-dehydroquinate = 3-dehydroshikimate + H2O [RHEA:21096]
  Function: Catalyzes a trans-dehydration via an enolate intermediate.
  Evidence for the pathway: by sequence model
Step 6 of 7: 3-phosphoshikimate 1-carboxyvinyltransferase, gene aroA (JJD26997_0918), UniProt A7H3F2, EC 2.5.1.19
  3-phosphoshikimate + phosphoenolpyruvate => 5-O-(1-carboxyvinyl)-3-phosphoshikimate + phosphate [RHEA:21256]
  Location: Cytoplasm
  Function: Catalyzes the transfer of the enolpyruvyl moiety of phosphoenolpyruvate (PEP) to the 5-hydroxyl of shikimate-3-phosphate (S3P) to produce enolpyruvyl shikimate-3-phosphate and inorganic phosphate.
  Evidence for the pathway: by sequence model
Step 7 of 7: Chorismate synthase, gene aroC (JJD26997_1994), UniProt A7H5Y1, EC 4.2.3.5
  5-O-(1-carboxyvinyl)-3-phosphoshikimate = chorismate + phosphate [RHEA:21020]
  Cofactors: FMNH2
  Evidence for the pathway: by sequence model
